Curated chemical-gene interactions, Comparative Toxicogenomics Database
Organism: organism not stated

Interactions in context:
- the compound inhibits the reaction [AGT protein results in increased expression of FOS mRNA] (PMID 15840220)
- the compound binds to and results in decreased activity of AGTR1 protein (PMID 15315341, 15831366)

Effects on cell and tissue processes:
- the compound inhibits the reaction [AGT protein results in increased regulation of blood pressure], in Cardiovascular System (PMID 10082498)

Compound: Valsartan (MeSH D000068756)
